Blasche2021 - Metabolic cooperation and spatiotemporal niche partitioning in a kefir microbial community (BioModels MODEL2204300001): Reactions with no subsystem (part 8 of 8)
Organism: a member of a kefir microbial community
1102 reactions and 542 genes.

- H2O + Two linked disacharide pentapeptide and tetrapeptide murein units (uncrosslinked, middle of chain) -> D-Alanine + Two linked disacharide tetrapeptide murein units (uncrosslinked, middle of chain) in the periplasm. Murein D,D-carboxypeptidase (murein5p4p) (periplasm) (EC 3.4.16.4), encoded by G_PROKKA_00282 or G_PROKKA_01716.
- Two linked disacharide pentapeptide murein units (uncrosslinked, middle of chain) -> D-Alanyl-D-alanine + Two disacharide linked murein units, pentapeptide corsslinked tripeptide (A2pm->A2pm) (middle of chain) in the periplasm. Murein crosslinking transpeptidase 1B:(A2pm->A2pm) (periplasm), encoded by G_PROKKA_00688 or G_PROKKA_01264.
- H2O + Two disacharide linked murein units, pentapeptide corsslinked tripeptide (A2pm->A2pm) (middle of chain) -> D-Alanyl-D-alanine + Two disacharide linked murein units, tripeptide crosslinked tripeptide (A2pm->A2pm) (middle of chain) in the periplasm. Murein L,D-carboxypeptidase (murein5px3p) (periplasm) (EC 3.4.17.13), no gene assigned.
- H2O + Two disacharide linked murein units, tripeptide crosslinked tripeptide (A2pm->A2pm) (middle of chain) -> Two linked disacharide tripeptide murein units (uncrosslinked, middle of chain) in the periplasm. Murein L,D-endopeptidase (murein3px3p) (periplasm), encoded by G_PROKKA_00353 or G_PROKKA_00622 or G_PROKKA_00739 or G_PROKKA_00740 or G_PROKKA_01876 or G_PROKKA_01957.
- Two linked disacharide tripeptide murein units (uncrosslinked, middle of chain) -> 2 N-Acetyl-D-glucosamine(anhydrous)N-Acetylmuramyl-tripeptide in the periplasm. Murein lytic transglycosylase (murein3p3p) (periplasm), encoded by G_PROKKA_00071 or G_PROKKA_00133 or G_PROKKA_00879 or G_PROKKA_01044 or G_PROKKA_01049 or G_PROKKA_01395.
- H2O + Two disacharide linked murein units, pentapeptide corsslinked tripeptide (A2pm->A2pm) (middle of chain) -> Two linked disacharide pentapeptide and tripeptide murein units (uncrosslinked, middle of chain) in the periplasm. Murein L,D-endopeptidase (murein5px3p) (periplasm), encoded by G_PROKKA_00353 or G_PROKKA_00622 or G_PROKKA_00739 or G_PROKKA_00740 or G_PROKKA_01876 or G_PROKKA_01957.
- H2O + Two linked disacharide pentapeptide and tripeptide murein units (uncrosslinked, middle of chain) -> D-Alanine + Two linked disacharide tetrapeptide and tripeptide murein units (uncrosslinked, middle of chain) in the periplasm. Murein D,D-carboxypeptidase (murein5p3p) (periplasm) (EC 3.4.16.4), encoded by G_PROKKA_00282 or G_PROKKA_01716.
- Two linked disacharide tetrapeptide and tripeptide murein units (uncrosslinked, middle of chain) -> N-Acetyl-D-glucosamine(anhydrous)N-Acetylmuramyl-tripeptide + N-Acetyl-D-glucosamine(anhydrous)N-Acetylmuramyl-tetrapeptide in the periplasm. Murein lytic transglycosylase (murein4p3p) (periplasm), encoded by G_PROKKA_00071 or G_PROKKA_00133 or G_PROKKA_00879 or G_PROKKA_01044 or G_PROKKA_01049 or G_PROKKA_01395.
- Three linked disacharide pentapeptide murein units (uncrosslinked, middle of chain) -> 2 D-Alanine + Three disacharide linked murein units (pentapeptide crosslinked tetrapeptide (A2pm->D-ala) tetrapeptide corsslinked tetrapeptide (A2pm->D-ala)) (middle of chain) in the periplasm. Murein crosslinking transpeptidase 1A:(A2pm->D-ala) (periplasm), encoded by G_PROKKA_00345 or G_PROKKA_00688 or G_PROKKA_01264 or G_PROKKA_01518.
- H2O + Three disacharide linked murein units (pentapeptide crosslinked tetrapeptide (A2pm->D-ala) tetrapeptide corsslinked tetrapeptide (A2pm->D-ala)) (middle of chain) -> D-Alanine + Three disacharide linked murein units (tetrapeptide crosslinked tetrapeptide (A2pm->D-ala) & tetrapeptide corsslinked tetrapeptide (A2pm->D-ala)) (middle of chain) in the periplasm. Murein D,D-carboxypeptidase (murein5px4px4p) (periplasm) (EC 3.4.16.4), encoded by G_PROKKA_00282 or G_PROKKA_01716.
- H2O + Three disacharide linked murein units (tetrapeptide crosslinked tetrapeptide (A2pm->D-ala) & tetrapeptide corsslinked tetrapeptide (A2pm->D-ala)) (middle of chain) -> Three disacharide linked murein units (tetrapeptide crosslinked tetrapeptide (A2pm->D-ala), one uncrosslinked tetrapaptide) (middle of chain) in the periplasm. Murein D,D-endopeptidase (murein4px4px4p) (periplasm), encoded by G_PROKKA_00097 or G_PROKKA_01716.
- Three disacharide linked murein units (tetrapeptide crosslinked tetrapeptide (A2pm->D-ala), one uncrosslinked tetrapaptide) (middle of chain) -> N-Acetyl-D-glucosamine(anhydrous)N-Acetylmuramyl-tetrapeptide + Two disacharide linked murein units, tetrapeptide corsslinked tetrapeptide (A2pm->D-ala) (middle of chain) in the periplasm. Murein lytic transglycosylase (murein4px4p4p) (periplasm), encoded by G_PROKKA_00071 or G_PROKKA_00133 or G_PROKKA_00879 or G_PROKKA_01044 or G_PROKKA_01049 or G_PROKKA_01395.
- H2O + Two linked disacharide pentapeptide murein units (uncrosslinked, middle of chain) -> D-Alanine + Two linked disacharide pentapeptide and tetrapeptide murein units (uncrosslinked, middle of chain) in the periplasm. Murein D,D-carboxypeptidase (murein5p5p) (periplasm) (EC 3.4.16.4), encoded by G_PROKKA_00282 or G_PROKKA_01716.
- 5-Methylthio-D-ribose + ATP -> ADP + H+ + 5-Methylthio-5-deoxy-D-ribose 1-phosphate in the cytosol. 5-methylthioribose kinase (EC 2.7.1.100), no gene assigned.
- 5-Methylthio-5-deoxy-D-ribose 1-phosphate <-> 5-Methylthio-5-deoxy-D-ribulose 1-phosphate in the cytosol. 5-methylthioribose-1-phosphate isomerase (EC 5.3.1.23), no gene assigned.
- 5-Methylthio-5-deoxy-D-ribulose 1-phosphate -> H2O + 2,3-diketo-5-methylthio-1-phosphopentane in the cytosol. 5-Methylthio-5-deoxy-D-ribulose 1-phosphate dehydratase (EC 4.2.1.109), no gene assigned.
- 3 H2O + 2 NAD+ + 2,3-diketo-5-methylthio-1-phosphopentane -> Formate + 4 H+ + 2 NADH + Phosphate + 2-keto-4-methylthiobutyrate in the cytosol. 2,3-diketo-5-methylthio-1-phosphopentane degradation reaction, no gene assigned.
- H2O + NAD+ -> AMP + 2 H+ + NMN in the cytosol. NAD diphosphatase (EC 3.6.1.9), encoded by G_PROKKA_00838 or G_PROKKA_01897.
- ATP + NAD+ -> ADP + H+ + NADP+ in the cytosol. NAD kinase (EC 2.7.1.23), encoded by G_PROKKA_00070.
- NAD+ + NADPH -> NADH + NADP+ in the cytosol. NAD transhydrogenase (EC 1.6.1.3), encoded by G_PROKKA_00183 or (G_PROKKA_00165 and G_PROKKA_00167).
- ATP + GDP <-> ADP + GTP in the cytosol. Nucleoside-diphosphate kinase (ATP:GDP) (EC 2.7.4.6), encoded by G_PROKKA_01213.
- H+ + Ammonia <-> Ammonium in the cytosol. Ammomnium proton dissociation, encoded by unknown gene.
- H+ + NADH + 2 Nitric oxide -> H2O + Nitrous oxide + NAD+ in the cytosol. NADH:flavorubredoxin oxidoreductase (EC 1.7.1.14), encoded by G_PROKKA_00152.
- Nitric oxide + Superoxide anion -> Nitrate in the cytosol. NO, no gene assigned.
- H2O + Xanthosine 5'-phosphate -> Phosphate + Xanthosine in the periplasm. 5'-nucleotidase (XMP) (EC 3.1.3.5), no gene assigned.
- ATP + H2O -> ADP + H+ + Phosphate in the cytosol. Nucleoside-triphosphatase (ATP) (EC 3.6.4.9), encoded by G_PROKKA_00458 or G_PROKKA_00618 or G_PROKKA_01071.
- GTP + H2O -> GDP + H+ + Phosphate in the cytosol. Nucleoside-triphosphatase (GTP) (EC 3.6.5.6), encoded by G_PROKKA_00458.
- GTP + H2O -> GMP + H+ + Diphosphate in the cytosol. Nucleoside triphosphate pyrophosphorylase (gtp) (EC 3.6.1.8), encoded by G_PROKKA_00453 or G_PROKKA_01162.
- ATP + H2O -> AMP + H+ + Diphosphate in the cytosol. Nucleoside triphosphate pyrophosphorylase (atp) (EC 3.6.1.8), encoded by G_PROKKA_01162.
- H+ + Orotidine 5'-phosphate -> CO2 + UMP in the cytosol. Orotidine-5'-phosphate decarboxylase (EC 4.1.1.23), encoded by G_PROKKA_00870.
- KDO(2)-lipid (A) + Phosphatidylethanolamine (dihexadec-9enoyl, n-C16:1) -> 1,2-Diacyl-sn-glycerol (dihexadec-9-enoyl, n-C16:1) + Phosphoethanolamine KDO(2)-lipid (A) in the periplasm. Phosphoethanolamine transferase (c-C16:1), encoded by G_PROKKA_01147.
- KDO(2)-lipid (A) + Phosphatidylethanolamine (dioctadec-11-enoyl, n-C18:1) -> 1,2-Diacyl-sn-glycerol (dioctadec-11-enoyl, n-C18:1) + Phosphoethanolamine KDO(2)-lipid (A) in the periplasm. Phosphoethanolamine transferase (c-C16:1), encoded by G_PROKKA_01147.
- 2-Phosphoglycolate + H2O -> Glycolate + Phosphate in the cytosol. Phosphoglycolate phosphatase (EC 3.1.3.18), encoded by G_PROKKA_00958 or G_PROKKA_01123 or G_PROKKA_01167.
- D-Glycerate 2-phosphate <-> 3-Phospho-D-glycerate in the cytosol. Phosphoglycerate mutase (EC 5.4.2.12), encoded by G_PROKKA_00363 or G_PROKKA_00498.
- 3-Phospho-D-glycerate + NAD+ -> 3-Phosphohydroxypyruvate + H+ + NADH in the cytosol. Phosphoglycerate dehydrogenase (EC 1.1.1.95), encoded by G_PROKKA_01350.
- H2O + Phosphatidylglycerophosphate (didodecanoyl, n-C12:0) -> Phosphatidylglycerol (didodecanoyl, n-C12:0) + Phosphate in the periplasm. Phosphatidylglycerol phosphate phosphatase (periplasm, n-C14:0) (EC 3.1.3.27), encoded by G_PROKKA_01624.
- 2 Phosphatidylglycerol (didodecanoyl, n-C12:0) <-> Cardiolipin (tetradodecanoyl, n-C12:0) + Glycerol in the periplasm. Cardiolipin synthase (periplasmic, n-C12:0), encoded by G_PROKKA_01170 or G_PROKKA_01669.
- Cardiolipin (tetradodecanoyl, n-C12:0) + H2O -> H+ + 1,2-didodecanoyl-sn-glycerol 3-phosphate + Phosphatidylglycerol (didodecanoyl, n-C12:0) in the periplasm. Cardiolipin hydrolase (periplasm, n-C12:0), no gene assigned.
- H2O + 1,2-didodecanoyl-sn-glycerol 3-phosphate -> 1-dodecanoyl-sn-glycerol 3-phosphate + Dodecanoate (n-C12:0) + H+ in the periplasm. Phospholipase A2 (phosphatidate, n-C12:0) (periplasm) (EC 3.1.1.4), encoded by G_PROKKA_01744.
- 1-dodecanoyl-sn-glycerol 3-phosphate + H2O -> Dodecanoate (n-C12:0) + Glycerol 3-phosphate + H+ in the periplasm. Lysophospholipase L1 (2-acylglycerophosphotidate, n-C12:0) (periplasm) (EC 3.1.1.5), no gene assigned.
- H2O + Phosphatidylglycerol (didodecanoyl, n-C12:0) -> 2-Acyl-sn-glycero-3-phosphoglycerol (n-C12:0) + Dodecanoate (n-C12:0) + H+ in the periplasm. Phospholipase A1 (phosphatidylglycerol, n-C12:0) (periplasm), encoded by G_PROKKA_01744.
- 2 Phosphatidylglycerol (ditetradecanoyl, n-C14:0) <-> Cardiolipin (tetratetradecanoyl, n-C14:0) + Glycerol in the periplasm. Cardiolipin synthase (periplasmic, n-C14:0), encoded by G_PROKKA_01170 or G_PROKKA_01669.
- Cardiolipin (tetratetradecanoyl, n-C14:0) + H2O -> H+ + 1,2-ditetradecanoyl-sn-glycerol 3-phosphate + Phosphatidylglycerol (ditetradecanoyl, n-C14:0) in the periplasm. Cardiolipin hydrolase (periplasm, n-C14:0), no gene assigned.
- H2O + 1,2-ditetradecanoyl-sn-glycerol 3-phosphate -> 1-tetradecanoyl-sn-glycerol 3-phosphate + H+ + Tetradecanoate (n-C14:0) in the periplasm. Phospholipase A2 (phosphatidate, n-C14:0) (periplasm) (EC 3.1.1.4), encoded by G_PROKKA_01744.
- 1-tetradecanoyl-sn-glycerol 3-phosphate + H2O -> Glycerol 3-phosphate + H+ + Tetradecanoate (n-C14:0) in the periplasm. Lysophospholipase L1 (2-acylglycerophosphotidate, n-C14:0) (periplasm) (EC 3.1.1.5), no gene assigned.
- H2O + Phosphatidylglycerol (ditetradecanoyl, n-C14:0) -> 2-Acyl-sn-glycero-3-phosphoglycerol (n-C14:0) + H+ + Tetradecanoate (n-C14:0) in the periplasm. Phospholipase A1 (phosphatidylglycerol, n-C14:0) (periplasm), encoded by G_PROKKA_01744.
- 2 Phosphatidylglycerol (ditetradec-7-enoyl, n-C14:1) <-> Cardiolipin (tetratetradec-7-enoyl, n-C14:1) + Glycerol in the periplasm. Cardiolipin synthase (periplasmic, n-C14:1), encoded by G_PROKKA_01170 or G_PROKKA_01669.
- Cardiolipin (tetratetradec-7-enoyl, n-C14:1) + H2O -> H+ + 1,2-ditetradec-7-enoyl-sn-glycerol 3-phosphate + Phosphatidylglycerol (ditetradec-7-enoyl, n-C14:1) in the periplasm. Cardiolipin hydrolase (periplasm, n-C14:1), no gene assigned.
- H2O + 1,2-ditetradec-7-enoyl-sn-glycerol 3-phosphate -> 1-tetradec-7-enoyl-sn-glycerol 3-phosphate + H+ + Tetradecenoate (n-C14:1) in the periplasm. Phospholipase A2 (phosphatidate, n-C14:1) (periplasm) (EC 3.1.1.4), encoded by G_PROKKA_01744.
- 1-tetradec-7-enoyl-sn-glycerol 3-phosphate + H2O -> Glycerol 3-phosphate + H+ + Tetradecenoate (n-C14:1) in the periplasm. Lysophospholipase L1 (2-acylglycerophosphotidate, n-C14:1) (periplasm) (EC 3.1.1.5), no gene assigned.
- H2O + Phosphatidylglycerol (ditetradec-7-enoyl, n-C14:1) -> 2-Acyl-sn-glycero-3-phosphoglycerol (n-C14:1) + H+ + Tetradecenoate (n-C14:1) in the periplasm. Phospholipase A1 (phosphatidylglycerol, n-C14:1) (periplasm), encoded by G_PROKKA_01744.
- 2 Phosphatidylglycerol (dihexadecanoyl, n-C16:0) <-> Cardiolipin (tetrahexadecanoyl, n-C16:0) + Glycerol in the periplasm. Cardiolipin synthase (periplasmic, n-C16:0), encoded by G_PROKKA_01170 or G_PROKKA_01669.
- Cardiolipin (tetrahexadecanoyl, n-C16:0) + H2O -> H+ + 1,2-dihexadecanoyl-sn-glycerol 3-phosphate + Phosphatidylglycerol (dihexadecanoyl, n-C16:0) in the periplasm. Cardiolipin hydrolase (periplasm, n-C16:0), no gene assigned.
- H2O + 1,2-dihexadecanoyl-sn-glycerol 3-phosphate -> 1-hexadecanoyl-sn-glycerol 3-phosphate + H+ + Hexadecanoate (n-C16:0) in the periplasm. Phospholipase A2 (phosphatidate, n-C16:0) (periplasm) (EC 3.1.1.4), encoded by G_PROKKA_01744.
- 1-hexadecanoyl-sn-glycerol 3-phosphate + H2O -> Glycerol 3-phosphate + H+ + Hexadecanoate (n-C16:0) in the periplasm. Lysophospholipase L1 (2-acylglycerophosphotidate, n-C16:0) (periplasm) (EC 3.1.1.5), no gene assigned.
- H2O + Phosphatidylglycerol (dihexadecanoyl, n-C16:0) -> 2-Acyl-sn-glycero-3-phosphoglycerol (n-C16:0) + H+ + Hexadecanoate (n-C16:0) in the periplasm. Phospholipase A1 (phosphatidylglycerol, n-C16:0) (periplasm), encoded by G_PROKKA_01744.
- 2 Phosphatidylglycerol (dihexadec-9-enoyl, n-C16:1) <-> Cardiolipin (tetrahexadec-9-enoyl, n-C16:1) + Glycerol in the periplasm. Cardiolipin synthase (periplasmic, n-C16:1), encoded by G_PROKKA_01170 or G_PROKKA_01669.
- Cardiolipin (tetrahexadec-9-enoyl, n-C16:1) + H2O -> H+ + 1,2-dihexadec-9-enoyl-sn-glycerol 3-phosphate + Phosphatidylglycerol (dihexadec-9-enoyl, n-C16:1) in the periplasm. Cardiolipin hydrolase (periplasm, n-C16:1), no gene assigned.
- H2O + 1,2-dihexadec-9-enoyl-sn-glycerol 3-phosphate -> 1-hexadec-9-enoyl-sn-glycerol 3-phosphate + H+ + Hexadecenoate (n-C16:1) in the periplasm. Phospholipase A2 (phosphatidate, n-C16:1) (periplasm), encoded by G_PROKKA_01744.
- 1-hexadec-9-enoyl-sn-glycerol 3-phosphate + H2O -> Glycerol 3-phosphate + H+ + Hexadecenoate (n-C16:1) in the periplasm. Lysophospholipase L1 (2-acylglycerophosphotidate, n-C16:1) (periplasm), no gene assigned.
- H2O + Phosphatidylglycerol (dihexadec-9-enoyl, n-C16:1) -> 2-Acyl-sn-glycero-3-phosphoglycerol (n-C16:1) + H+ + Hexadecenoate (n-C16:1) in the periplasm. Phospholipase A1 (phosphatidylglycerol, n-C16:1) (periplasm), encoded by G_PROKKA_01744.
- 2 Phosphatidylglycerol (dioctadecanoyl, n-C18:0) <-> Cardiolipin (tetraoctadecanoyl, n-C18:0) + Glycerol in the periplasm. Cardiolipin synthase (periplasmic, n-C18:0), encoded by G_PROKKA_01170 or G_PROKKA_01669.
- Cardiolipin (tetraoctadecanoyl, n-C18:0) + H2O -> H+ + 1,2-dioctadecanoyl-sn-glycerol 3-phosphate + Phosphatidylglycerol (dioctadecanoyl, n-C18:0) in the periplasm. Cardiolipin hydrolase (periplasm, n-C18:0), no gene assigned.
- H2O + 1,2-dioctadecanoyl-sn-glycerol 3-phosphate -> 1-octadecanoyl-sn-glycerol 3-phosphate + H+ + Octadecanoate (n-C18:0) in the periplasm. Phospholipase A2 (phosphatidate, n-C18:0) (periplasm) (EC 3.1.1.4), encoded by G_PROKKA_01744.
- 1-octadecanoyl-sn-glycerol 3-phosphate + H2O -> Glycerol 3-phosphate + H+ + Octadecanoate (n-C18:0) in the periplasm. Lysophospholipase L1 (2-acylglycerophosphotidate, n-C18:0) (periplasm) (EC 3.1.1.5), no gene assigned.
- H2O + Phosphatidylglycerol (dioctadecanoyl, n-C18:0) -> 2-Acyl-sn-glycero-3-phosphoglycerol (n-C18:0) + H+ + Octadecanoate (n-C18:0) in the periplasm. Phospholipase A1 (phosphatidylglycerol, n-C18:0) (periplasm), encoded by G_PROKKA_01744.
- H2O + Phosphatidylglycerol (dioctadecanoyl, n-C18:0) -> 1-Acyl-sn-glycero-3-phosphoglycerol (n-C18:0) + H+ + Octadecanoate (n-C18:0) in the periplasm. Phospholipase A2 (phosphatidylglycerol, n-C18:0) (periplasm), encoded by G_PROKKA_01744.
- 1-Acyl-sn-glycero-3-phosphoglycerol (n-C18:0) + H2O -> Glycerophosphoglycerol + H+ + Octadecanoate (n-C18:0) in the periplasm. Lysophospholipase L1 (2-acylglycerophosphoglycerol, n-C18:0) (periplasm), no gene assigned.
- 2 Phosphatidylglycerol (dioctadec-11-enoyl, n-C18:1) <-> Cardiolipin (tetraoctadec-11-enoyl, n-C18:1) + Glycerol in the periplasm. Cardiolipin synthase (periplasmic, n-C18:1), encoded by G_PROKKA_01170 or G_PROKKA_01669.
- Cardiolipin (tetraoctadec-11-enoyl, n-C18:1) + H2O -> H+ + 1,2-dioctadec-11-enoyl-sn-glycerol 3-phosphate + Phosphatidylglycerol (dioctadec-11-enoyl, n-C18:1) in the periplasm. Cardiolipin hydrolase (periplasm, n-C18:1), no gene assigned.
- H2O + 1,2-dioctadec-11-enoyl-sn-glycerol 3-phosphate -> 1-octadec-11-enoyl-sn-glycerol 3-phosphate + H+ + Octadecenoate (n-C18:1) in the periplasm. Phospholipase A2 (phosphatidate, n-C18:1) (periplasm), encoded by G_PROKKA_01744.
- 1-octadec-11-enoyl-sn-glycerol 3-phosphate + H2O -> Glycerol 3-phosphate + H+ + Octadecenoate (n-C18:1) in the periplasm. Lysophospholipase L1 (2-acylglycerophosphotidate, n-C18:1) (periplasm), no gene assigned.
- H2O + Phosphatidylglycerol (dioctadec-11-enoyl, n-C18:1) -> 2-Acyl-sn-glycero-3-phosphoglycerol (n-C18:1) + H+ + Octadecenoate (n-C18:1) in the periplasm. Phospholipase A1 (phosphatidylglycerol, n-C18:1) (periplasm), encoded by G_PROKKA_01744.
- H2O + Phosphatidylglycerophosphate (ditetradecanoyl, n-C14:0) -> Phosphatidylglycerol (ditetradecanoyl, n-C14:0) + Phosphate in the periplasm. Phosphatidylglycerol phosphate phosphatase (periplasm, n-C14:0), no gene assigned.
- H2O + Phosphatidylglycerophosphate (ditetradec-7-enoyl, n-C14:1) -> Phosphatidylglycerol (ditetradec-7-enoyl, n-C14:1) + Phosphate in the periplasm. Phosphatidylglycerol phosphate phosphatase (periplasm, n-C14:1), no gene assigned.
- H2O + Phosphatidylglycerophosphate (dihexadecanoyl, n-C16:0) -> Phosphatidylglycerol (dihexadecanoyl, n-C16:0) + Phosphate in the periplasm. Phosphatidylglycerol phosphate phosphatase (periplasm, n-C16:0) (EC 3.1.3.27), encoded by G_PROKKA_01624.
- H2O + Phosphatidylglycerophosphate (dihexadec-9-enoyl, n-C16:1) -> Phosphatidylglycerol (dihexadec-9-enoyl, n-C16:1) + Phosphate in the periplasm. Phosphatidylglycerol phosphate phosphatase (periplasm, n-C16:1) (EC 3.1.3.27), encoded by G_PROKKA_01624.
- H2O + Phosphatidylglycerophosphate (dioctadecanoyl, n-C18:0) -> Phosphatidylglycerol (dioctadecanoyl, n-C18:0) + Phosphate in the periplasm. Phosphatidylglycerol phosphate phosphatase (periplasm, n-C18:0) (EC 3.1.3.27), encoded by G_PROKKA_01624.
- H2O + Phosphatidylglycerophosphate (dioctadec-11-enoyl, n-C18:1) -> Phosphatidylglycerol (dioctadec-11-enoyl, n-C18:1) + Phosphate in the periplasm. Phosphatidylglycerol phosphate phosphatase (periplasm, n-C18:1) (EC 3.1.3.27), encoded by G_PROKKA_01624.
- H2O + E-Phenylitaconyl-CoA <-> (Hydroxymethylphenyl)succinyl-CoA in the cytosol. Phenylitaconyl-CoA hydratase (EC 4.2.1.-), no gene assigned.
- H2O + Phosphatidylethanolamine (didodecanoyl, n-C12:0) -> 2-Acyl-sn-glycero-3-phosphoethanolamine (n-C12:0) + Dodecanoate (n-C12:0) + H+ in the periplasm. Phospholipase A1 (phosphatidylethanolamine, n-C12:0) (periplasm), encoded by G_PROKKA_01744.
- H2O + Phosphatidylethanolamine (ditetradecanoyl, n-C14:0) -> 2-Acyl-sn-glycero-3-phosphoethanolamine (n-C14:0) + H+ + Tetradecanoate (n-C14:0) in the periplasm. Phospholipase A1 (phosphatidylethanolamine, n-C14:0) (periplasm), encoded by G_PROKKA_01744.
- H2O + Phosphatidylethanolamine (ditetradec-7-enoyl, n-C14:1) -> 2-Acyl-sn-glycero-3-phosphoethanolamine (n-C14:1) + H+ + Tetradecenoate (n-C14:1) in the periplasm. Phospholipase A1 (phosphatidylethanolamine, n-C14:1) (periplasm), encoded by G_PROKKA_01744.
- H2O + Phosphatidylethanolamine (dihexadecanoyl, n-C16:0) -> 2-Acyl-sn-glycero-3-phosphoethanolamine (n-C16:0) + H+ + Hexadecanoate (n-C16:0) in the periplasm. Phospholipase A1 (phosphatidylethanolamine, n-C16:0) (periplasm) (EC 3.1.1.32), encoded by G_PROKKA_01744.
- H2O + Phosphatidylethanolamine (dihexadec-9enoyl, n-C16:1) -> 2-Acyl-sn-glycero-3-phosphoethanolamine (n-C16:1) + H+ + Hexadecenoate (n-C16:1) in the periplasm. Phospholipase A1 (phosphatidylethanolamine, n-C16:1) (periplasm), encoded by G_PROKKA_01744.
- H2O + Phosphatidylethanolamine (dioctadecanoyl, n-C18:0) -> 2-Acyl-sn-glycero-3-phosphoethanolamine (n-C18:0) + H+ + Octadecanoate (n-C18:0) in the periplasm. Phospholipase A1 (phosphatidylethanolamine, n-C18:0) (periplasm) (EC 3.1.1.32), encoded by G_PROKKA_01744.
- H2O + Phosphatidylethanolamine (dioctadec-11-enoyl, n-C18:1) -> 2-Acyl-sn-glycero-3-phosphoethanolamine (n-C18:1) + H+ + Octadecenoate (n-C18:1) in the periplasm. Phospholipase A1 (phosphatidylethanolamine, n-C18:1) (periplasm), encoded by G_PROKKA_01744.
- H2O + Phosphatidylethanolamine (didodecanoyl, n-C12:0) -> 1-Acyl-sn-glycero-3-phosphoethanolamine (n-C12:0) + Dodecanoate (n-C12:0) + H+ in the periplasm. Phospholipase A2 (phosphatidylethanolamine, n-C12:0) (periplasm), encoded by G_PROKKA_01744.
- 1-Acyl-sn-glycero-3-phosphoethanolamine (n-C12:0) + H2O -> Dodecanoate (n-C12:0) + Sn-Glycero-3-phosphoethanolamine + H+ in the periplasm. Lysophospholipase L1 (2-acylglycerophosphoethanolamine, n-C12:0) (periplasm), no gene assigned.
- H2O + Phosphatidylethanolamine (dioctadec-11-enoyl, n-C18:1) -> 1-Acyl-sn-glycero-3-phosphoethanolamine (n-C18:1) + H+ + Octadecenoate (n-C18:1) in the periplasm. Phospholipase A2 (phosphatidylethanolamine, n-C18:1) (periplasm), encoded by G_PROKKA_01744.
- 1-Acyl-sn-glycero-3-phosphoethanolamine (n-C18:1) + H2O -> Sn-Glycero-3-phosphoethanolamine + H+ + Octadecenoate (n-C18:1) in the periplasm. Lysophospholipase L1 (2-acylglycerophosphoethanolamine, n-C18:1) (periplasm), no gene assigned.
- H2O + Diphosphate -> H+ + 2 Phosphate in the cytosol. Inorganic diphosphatase (EC 3.6.1.1), encoded by G_PROKKA_00321 or G_PROKKA_00835 or G_PROKKA_01162 or G_PROKKA_01674.
- ATP + Diphosphate -> ADP + Inorganic triphosphate in the cytosol. Polyphosphate kinase, encoded by G_PROKKA_00571 or G_PROKKA_01643.
- ATP + Phosphate -> ADP + Diphosphate in the cytosol. Polyphosphate kinase, encoded by G_PROKKA_01643.
- Hydrogen peroxide + Methanol -> Formaldehyde + 2 H2O in the cytosol. Peroxidase (multiple substrates) (EC 1.11.1.7), no gene assigned.
- H2O + O-Phospho-L-serine -> Phosphate + L-Serine in the periplasm. Phospho-L-serine phosphatase (periplasmic) (EC 3.1.3.3), no gene assigned.
- 2 Hydrogen peroxide + Pyridoxamine -> 2 H2O + Ammonium + 0.5 O2 + Pyridoxal in the cytosol. Pyridoxal oxidase (EC 1.4.3.5), encoded by G_PROKKA_00068.
- H2O + Salmochelin-S4-Fe-III -> Salmochelin-S2-Fe-III in the periplasm. Salmochelin s4 fe3 hydrolase, no gene assigned.
- H2O + N-Succinyl-LL-2,6-diaminoheptanedioate -> LL-2,6-Diaminoheptanedioate + Succinate in the cytosol. Succinyl-diaminopimelate desuccinylase (EC 3.5.1.18), encoded by G_PROKKA_00170.
- LL-2,6-Diaminoheptanedioate <-> Meso-2,6-Diaminoheptanedioate in the cytosol. Diaminopimelate epimerase (EC 5.1.1.7), encoded by G_PROKKA_01967.
- Meso-2,6-Diaminoheptanedioate + H+ -> CO2 + L-Lysine in the cytosol. Diaminopimelate decarboxylase (EC 4.1.1.20), encoded by G_PROKKA_00290 or G_PROKKA_01968.
- L-Lysine + O2 -> CO2 + H+ + H2O + 5-Aminopentanamide in the cytosol. Lysine oxygenase (EC 1.13.12.2), no gene assigned.
- H2O + 5-Aminopentanamide -> 5-Aminopentanoate + Ammonia in the cytosol. APENTAMAH (EC 3.5.1.30), no gene assigned.
- L-Lysine <-> D-Lysine in the cytosol. Lysine racemase (EC 5.1.1.9), no gene assigned.
- FADH2 + Ubiquinone-8 -> FAD + Ubiquinol-8 in the cytosol. Succinate dehyrdogenase, encoded by G_PROKKA_01503 and G_PROKKA_01504 and G_PROKKA_01505 and G_PROKKA_01506.
- H2O + Sucrose -> D-Fructose + D-Glucose in the cytosol. Sucrose hydrolyzing enzyme (EC 3.2.1.48), no gene assigned.
- ATP + D-Fructose -> ADP + D-Fructose 6-phosphate + H+ in the cytosol. Hexokinase (D-fructose:ATP) (EC 2.7.1.4), no gene assigned.
- L-Allo-threonine -> Acetaldehyde + Glycine in the cytosol. L-allo-Threonine Aldolase (EC 4.1.2.5), encoded by G_PROKKA_00669.
- ATP + Thymidine -> ADP + DTMP + H+ in the cytosol. Thymidine kinase (ATP:thymidine) (EC 2.7.1.21), no gene assigned.
- H2O + Trehalose -> 2 D-Glucose in the periplasm. Alpha,alpha-trehalase (periplasm) (EC 3.2.1.28), no gene assigned.
- H2O + O2 + Tyramine -> 4-Hydroxyphenylacetaldehyde + Hydrogen peroxide + Ammonium in the periplasm. Tyramine:oxygen oxidoreductase(deaminating)(flavin-containing) (periplasm) (EC 1.4.99.4), no gene assigned.
- 2 H+ + H2O + Urea -> CO2 + 2 Ammonium in the cytosol. Urease (EC 3.5.1.5), encoded by G_PROKKA_01564 or (G_PROKKA_01563 and G_PROKKA_01564) or (G_PROKKA_01566 and G_PROKKA_01567) or (G_PROKKA_01563 and G_PROKKA_01564 and G_PROKKA_01565 and G_PROKKA_01567).
- ATP + H2O -> ADP + H+ + Phosphate in the cytosol. ATP maintenance requirement (EC 3.6.1.15, 3.6.1.3, 3.6.1.5), encoded by unknown gene.
- 3-Oxooctadecanoyl-CoA + H+ + NADH <-> (S)-3-Hydroxyoctadecanoyl-CoA + NAD+ in the cytosol. 3-hydroxyacyl-CoA dehydrogenase (3-oxooctadecanoyl-CoA), peroxisomal (EC 1.1.1.35), encoded by G_PROKKA_01944.
- (S)-3-Hydroxyoctadecanoyl-CoA + NAD+ -> 3-Oxooctadecanoyl-CoA + H+ + NADH in the cytosol. 3-hydroxyacyl-CoA dehydrogenase (3-oxooctadecanoyl-CoA) (EC 1.1.1.35), encoded by G_PROKKA_01855 or G_PROKKA_01944.
- 2 H+ + 2 Nitric oxide + 2 Rubredoxin reduced -> H2O + Nitrous oxide + 2 Rubredoxin oxidized in the cytosol. Nitric oxide reductase (rubredoxin), encoded by G_PROKKA_00152.
- NADH + 2 Rubredoxin oxidized -> H+ + NAD+ + 2 Rubredoxin reduced in the cytosol. Rubredoxin oxidoreductase, encoded by G_PROKKA_00152.
- 4 H+ + O2 + 4 Rubredoxin reduced -> 2 H2O + 4 Rubredoxin oxidized in the cytosol. Rubredoxin oxygen reductase, encoded by G_PROKKA_00152.